# Carprofen Action Pathway (SMP0000694, PW000671)

Organism: Homo sapiens
Category: Metabolite Pathway / Drug Action

## Summary
Carprofen (also named Rimadyl or Imadyl) is a nonsteroidal anti-inflammatory drug that can treat various joint pain or post-operative pain. Carprofen can block prostaglandin synthesis by the action of inhibition of prostaglandin G/H synthase 1 and 2. Prostaglandin G/H synthase 1 and 2 catalyze the arachidonic acid to prostaglandin G2, and also catalyze prostaglandin G2 to prostaglandin H2 in the metabolism pathway. Decreased prostaglandin synthesis in many animal model's cell is caused by presence of Carprofen.

## Proteins
Cytochrome P450 4A11 (CYP4A11, Q02928); Aldo-keto reductase family 1 member C3 (AKR1C3, P42330); Leukotriene C4 synthase (LTC4S, Q16873); Glutathione peroxidase 1 (GPX1, P07203); Cytochrome P450 2U1 (CYP2U1, Q7Z449); Cytochrome P450 2E1 (CYP2E1, P05181); Cytochrome P450 2B6 (CYP2B6, P20813); Cytochrome P450 4F8 (CYP4F8, P98187); Cytochrome P450 2J2 (CYP2J2, P51589); Cytochrome P450 2C8 (CYP2C8, P10632); Prostaglandin-H2 D-isomerase (PTGDS, P41222); Thromboxane-A synthase (TBXAS1, P24557); Prostaglandin E synthase (PTGES, O14684); Carbonyl reductase [NADPH] 1 (CBR1, P16152); Cytosolic phospholipase A2 beta (PLA2G4B, P0C869); Prostacyclin synthase (PTGIS, Q16647); Bifunctional epoxide hydrolase 2 (EPHX2, P34913); Gamma-glutamyltranspeptidase 1 (GGT1, P19440); Leukotriene-B(4) omega-hydroxylase 2 (CYP4F3, Q08477); Leukotriene-B(4) omega-hydroxylase 1 (CYP4F2, P78329); Leukotriene A-4 hydrolase (LTA4H, P09960); Prostamide/prostaglandin F synthase (PRXL2B, Q8TBF2); Arachidonate 15-lipoxygenase (ALOX15, P16050); Arachidonate 12-lipoxygenase, 12S-type (ALOX12, P18054); Arachidonate 15-lipoxygenase B (ALOX15B, O15296); Prostaglandin G/H synthase 1 (PTGS1, P23219); Prostaglandin G/H synthase 2 (PTGS2, P35354); Arachidonate 5-lipoxygenase (ALOX5, P09917); Arachidonate 12-lipoxygenase, 12R-type (ALOX12B, O75342)

## Metabolites
11,12,15-THETA; 11,12-DiHETrE; 11,12-Epoxyeicosatrienoic acid; 11,14,15-THETA; 11-Dehydro-thromboxane B2; 11-Epi-PGF2a; 11H-14,15-EETA; 12(R)-HETE; 12(R)-HPETE; 12(S)-HETE; 12(S)-HPETE; 12-KETE; 12-Keto-leukotriene B4; 14,15-DiHETrE; 14,15-Epoxy-5,8,11-eicosatrienoic acid; 15(S)-HETE; 15(S)-HPETE; 15-Deoxy-d-12,14-PGJ2; 15H-11,12-EETA; 16(R)-HETE; 19(S)-HETE; 2,3-Dinor-8iso prostaglandin F1α; 2,3-Dinor-8iso prostaglandin F2α; 20-Carboxy-leukotriene B4; 20-Hydroxy-leukotriene B4; 20-Hydroxyeicosatetraenoic acid; 5,6-DHET; 5,6-Epoxy-8,11,14-eicosatrienoic acid; 5,6-Epoxytetraene; 5-HETE; 5-HPETE; 5-KETE; 6-Keto-prostaglandin F1a; 6-Ketoprostaglandin E1; 8(S)-HPETE; 8,9-DiHETrE; 8,9-Epoxyeicosatrienoic acid; 8-HETE; 8-Isoprostane; Arachidonic acid; Carprofen; Glutathione; L-Glutamic acid; Leukotriene A4; Leukotriene B4; Leukotriene C4; Leukotriene D4; LysoPC(14:0/0:0); NADP; NADPH; Oxidized glutathione; Oxygen; PC(14:0/20:4(5Z,8Z,11Z,14Z)); Prostaglandin A2; Prostaglandin B2; Prostaglandin D2; Prostaglandin E2; Prostaglandin F2a; Prostaglandin G2; Prostaglandin H2; Prostaglandin I2; Prostaglandin J2; Prostaglandin-c2; Thromboxane A2; Thromboxane B2; Water; δ-12-Prostaglandin J2

## Steps
1. PC(14:0/20:4(5Z,8Z,11Z,14Z)) + Water <=> LysoPC(14:0/0:0) + Arachidonic acid; catalyst: Cytosolic phospholipase A2 beta (PLA2G4B); EC 3.1.1.4; in Cytoplasm
2. Arachidonic acid + Oxygen + NADPH => Water + NADP + 20-Hydroxyeicosatetraenoic acid; catalyst: Leukotriene-B(4) omega-hydroxylase 2 (CYP4F3); in Endoplasmic Reticulum
3. Oxygen + Arachidonic acid => 12(S)-HPETE; catalyst: Arachidonate 12-lipoxygenase, 12S-type (ALOX12); in Cytoplasm
4. 12(S)-HPETE => 12(S)-HETE; spontaneous; in Endoplasmic Reticulum
5. 12(S)-HPETE => 12-KETE; spontaneous; in Endoplasmic Reticulum
6. Oxygen + Arachidonic acid => 15(S)-HPETE; catalyst: Arachidonate 15-lipoxygenase (ALOX15); in Cytoplasm
7. 15(S)-HPETE => 5,6-Epoxytetraene; spontaneous; in Endoplasmic Reticulum
8. 5,6-Epoxytetraene => Leukotriene A4; spontaneous; in Endoplasmic Reticulum
9. Water + Leukotriene A4 => Leukotriene B4; catalyst: Leukotriene A-4 hydrolase (LTA4H); EC 3.3.2.6; in Cytoplasm
10. Oxygen + NADPH + Leukotriene B4 => Water + 20-Hydroxy-leukotriene B4 + NADP; catalyst: Leukotriene-B(4) omega-hydroxylase 1 (CYP4F2); in Endoplasmic Reticulum Membrane
11. 20-Hydroxy-leukotriene B4 => 20-Carboxy-leukotriene B4; spontaneous; in Endoplasmic Reticulum
12. Leukotriene B4 => 12-Keto-leukotriene B4; spontaneous; in Endoplasmic Reticulum Membrane
13. Leukotriene A4 + Glutathione => Leukotriene C4; catalyst: Leukotriene C4 synthase (LTC4S); EC 4.4.1.20; in Endoplasmic Reticulum Membrane
14. Water + Leukotriene C4 => Leukotriene D4 + L-Glutamic acid; catalyst: Gamma-glutamyltranspeptidase 1 (GGT1); in Cytoplasm
15. 15(S)-HPETE + 2 Glutathione => Water + Oxidized glutathione + 15(S)-HETE; catalyst: Glutathione peroxidase 1 (GPX1); EC 1.11.1.9; in Cytoplasm
16. 15(S)-HPETE + Oxygen => Water + 15H-11,12-EETA; catalyst: Cytochrome P450 2C8 (CYP2C8); EC 1.14.14.1; in Endoplasmic Reticulum Membrane
17. Oxygen + 15H-11,12-EETA => Water + 11,12,15-THETA; catalyst: Cytochrome P450 2C8 (CYP2C8); EC 1.14.14.1; in Endoplasmic Reticulum Membrane
18. 15(S)-HPETE + Oxygen => Water + 11H-14,15-EETA; catalyst: Cytochrome P450 2C8 (CYP2C8); EC 1.14.14.1; in Endoplasmic Reticulum Membrane
19. Oxygen + 11H-14,15-EETA => Water + 11,14,15-THETA; catalyst: Cytochrome P450 2C8 (CYP2C8); EC 1.14.14.1; in Endoplasmic Reticulum Membrane
20. Oxygen + Arachidonic acid => 8(S)-HPETE; catalyst: Arachidonate 15-lipoxygenase B (ALOX15B); in Cytoplasm
21. 8(S)-HPETE => 8-HETE; spontaneous; in Endoplasmic Reticulum
22. Arachidonic acid + Oxygen => Water + 20-Hydroxyeicosatetraenoic acid; catalyst: Cytochrome P450 4F8 (CYP4F8) in Endoplasmic Reticulum, Cytochrome P450 2U1 (CYP2U1), Cytochrome P450 4A11 (CYP4A11); EC 1.14.15.3; in Endoplasmic Reticulum Membrane
23. Arachidonic acid => 8-Isoprostane; spontaneous; in Endoplasmic Reticulum
24. 8-Isoprostane => 2,3-Dinor-8iso prostaglandin F1α; spontaneous; in Endoplasmic Reticulum
25. 8-Isoprostane => 2,3-Dinor-8iso prostaglandin F2α; spontaneous; in Endoplasmic Reticulum
26. Oxygen + Arachidonic acid => Water + 5,6-Epoxy-8,11,14-eicosatrienoic acid; catalyst: Cytochrome P450 2B6 (CYP2B6); EC 1.14.13.-; in Endoplasmic Reticulum Membrane
27. Water + 5,6-Epoxy-8,11,14-eicosatrienoic acid => 5,6-DHET; catalyst: Epoxide hydratase 2 (EPHX2); in Cytoplasm
28. Oxygen + Arachidonic acid => Water + 8,9-Epoxyeicosatrienoic acid; catalyst: Cytochrome P450 2B6 (CYP2B6); EC 1.14.13.-; in Endoplasmic Reticulum Membrane
29. Water + 8,9-Epoxyeicosatrienoic acid => 8,9-DiHETrE; catalyst: Epoxide hydratase 2 (EPHX2); in Cytoplasm
30. Oxygen + Arachidonic acid => Water + 5-HPETE; catalyst: Arachidonate 5-lipoxygenase (ALOX5); EC 1.13.11.34; in Cytoplasm
31. 5-HPETE + 2 Glutathione => 5-HETE + Water + Oxidized glutathione; catalyst: Glutathione peroxidase 1 (GPX1); EC 1.11.1.9; in Cytoplasm
32. 5-HETE => 5-KETE; spontaneous; in Endoplasmic Reticulum
33. Oxygen + 5-HPETE => Water + Leukotriene A4; catalyst: Arachidonate 5-lipoxygenase (ALOX5); EC 1.13.11.34; in Cytoplasm
34. Oxygen + Arachidonic acid => 19(S)-HETE + Water; catalyst: Cytochrome P450 2U1 (CYP2U1), Cytochrome P450 2J2 (CYP2J2), Cytochrome P450 2E1 (CYP2E1); in Endoplasmic Reticulum Membrane
35. Oxygen + Arachidonic acid => 12(R)-HPETE; catalyst: Arachidonate 12-lipoxygenase, 12R-type (ALOX12B); EC 1.13.11.-; in Endoplasmic Reticulum Membrane
36. 12(R)-HPETE => 12(R)-HETE; spontaneous; in Endoplasmic Reticulum
37. Oxygen + Arachidonic acid => Water + 11,12-Epoxyeicosatrienoic acid; catalyst: Cytochrome P450 2B6 (CYP2B6); EC 1.14.13.-; in Endoplasmic Reticulum Membrane
38. 11,12-Epoxyeicosatrienoic acid + Water => 11,12-DiHETrE; catalyst: Epoxide hydratase 2 (EPHX2); in Cytoplasm
39. Oxygen + Arachidonic acid => Water + 16(R)-HETE; catalyst: Cytochrome P450 2C8 (CYP2C8); EC 1.14.14.1; in Endoplasmic Reticulum Membrane
40. Oxygen + Arachidonic acid => Water + 14,15-Epoxy-5,8,11-eicosatrienoic acid; catalyst: Cytochrome P450 2B6 (CYP2B6); EC 1.14.13.-; in Endoplasmic Reticulum Membrane
41. 14,15-Epoxy-5,8,11-eicosatrienoic acid + Water => 14,15-DiHETrE; catalyst: Epoxide hydratase 2 (EPHX2); in Cytoplasm
42. 2 Oxygen + Arachidonic acid => Prostaglandin G2; catalyst: Prostaglandin G/H synthase 2 (PTGS2), Prostaglandin G/H synthase 1 (PTGS1); EC 1.14.99.1; in Endoplasmic Reticulum Membrane
43. Prostaglandin G2 => Water + Prostaglandin H2; catalyst: Prostaglandin G/H synthase 2 (PTGS2), Prostaglandin G/H synthase 1 (PTGS1); EC 1.14.99.1; in Endoplasmic Reticulum Membrane
44. Prostaglandin H2 => Thromboxane A2; catalyst: Thromboxane-A synthase (TBXAS1); EC 5.3.99.5; in Endoplasmic Reticulum Membrane
45. Thromboxane A2 => Thromboxane B2; spontaneous; in Endoplasmic Reticulum
46. Thromboxane B2 => 11-Dehydro-thromboxane B2; spontaneous; in Endoplasmic Reticulum
47. Prostaglandin H2 => Prostaglandin I2; catalyst: Prostacyclin synthase (PTGIS); EC 5.3.99.4; in Endoplasmic Reticulum Membrane
48. Prostaglandin I2 => 6-Keto-prostaglandin F1a; spontaneous; in Endoplasmic Reticulum
49. 6-Keto-prostaglandin F1a => 6-Ketoprostaglandin E1; spontaneous; in Endoplasmic Reticulum
50. Prostaglandin H2 => Prostaglandin E2; catalyst: Prostaglandin E synthase (PTGES); EC 5.3.99.3; in Endoplasmic Reticulum Membrane
51. Prostaglandin E2 + NADPH => Prostaglandin F2a + NADP; catalyst: Carbonyl reductase [NADPH] 1 (CBR1); in Cytoplasm
52. Prostaglandin E2 => Prostaglandin A2; spontaneous; in Endoplasmic Reticulum
53. Prostaglandin A2 => Prostaglandin-c2; spontaneous; in Endoplasmic Reticulum
54. Prostaglandin-c2 => Prostaglandin B2; spontaneous; in Endoplasmic Reticulum
55. Prostaglandin H2 => Prostaglandin D2; catalyst: Prostaglandin-H2 D-isomerase (PTGDS); EC 5.3.99.2; in Cytoplasm
56. Prostaglandin D2 => Prostaglandin J2; spontaneous; in Endoplasmic Reticulum
57. Prostaglandin J2 => δ-12-Prostaglandin J2; spontaneous; in Endoplasmic Reticulum
58. δ-12-Prostaglandin J2 => 15-Deoxy-d-12,14-PGJ2; spontaneous; in Endoplasmic Reticulum
59. Prostaglandin D2 + NADPH => 11-Epi-PGF2a + NADP; catalyst: Aldo-keto reductase family 1 member C3 (AKR1C3); in Cytoplasm
60. Prostaglandin H2 => Prostaglandin F2a; catalyst: Prostamide/prostaglandin F synthase (PRXL2B); EC 1.11.1.20; in Cytoplasm

## Regulation
Inhibition (-): Carprofen inhibition of Prostaglandin G/H synthase 2; Prostaglandin G/H synthase 2 (PTGS2) [Endoplasmic Reticulum]; Carprofen [Cytosol]
Inhibition (-): Carprofen inhibition of Prostaglandin G/H synthase 1; Prostaglandin G/H synthase 1 (PTGS1) [Endoplasmic Reticulum]; Carprofen [Cytosol]

## Linked pathways
Carprofen inhibition of Prostaglandin G/H synthase 2; Carprofen inhibition of Prostaglandin G/H synthase 1

## References
PMID 2502321, PMID 6849732, PMID 8181472, PMID 8473346, PMID 1380156, PMID 2512924, PMID 1907252, PMID 1734857, PMID 10492403, PMID 10860554, PMID 10833273, PMID 3654641, PMID 2821541, PMID 7628486, PMID 8052639, PMID 7937884, PMID 8626689, PMID 2904146, PMID 2907498, PMID 2563599, PMID 10220143, PMID 12496980, PMID 3658677, PMID 8185632